Organism: Homo sapiens
Category: Metabolite Pathway / Metabolic

Reactions and transport:
1. L-Serine + PC(11M5/11M5) => Choline + PS(11M5/11M5); enzyme: Phosphatidylserine synthase 1 (PTDSS1); EC 2.7.8.-
2. PS(11M5/11M5) => PE(11M5/11M5) + Carbon dioxide; enzyme: Phosphatidylserine decarboxylase proenzyme (PISD)
3. Ethanolamine + Adenosine triphosphate => Adenosine diphosphate + Hydrogen Ion + O-Phosphoethanolamine; enzyme: Choline kinase alpha (CHKA); EC 2.7.1.82
4. Cytidine triphosphate + O-Phosphoethanolamine => CDP-Ethanolamine + Pyrophosphate; enzyme: Ethanolamine-phosphate cytidylyltransferase (PCYT2); EC 2.7.7.14
5. CDP-Ethanolamine + DG(11M5/11M5/0:0) => Cytidine monophosphate + PE(11M5/11M5); enzyme: Choline/ethanolaminephosphotransferase 1 (CEPT1)

Linked pathways:
Phosphatidylcholine Biosynthesis via PC(11M5/11M5)

Proteins:
Phosphatidylserine synthase 1 (PTDSS1, P48651); Phosphatidylserine decarboxylase proenzyme (PISD, Q9UG56); Ethanolamine-phosphate cytidylyltransferase (PCYT2, Q99447); Choline/ethanolaminephosphotransferase 1 (CEPT1, Q9Y6K0); Choline kinase alpha (CHKA, P35790)

Metabolites:
Adenosine diphosphate; Adenosine triphosphate; CDP-Ethanolamine; Carbon dioxide; Choline; Cytidine monophosphate; Cytidine triphosphate; DG(11M5/11M5/0:0); Ethanolamine; Hydrogen Ion; L-Serine; O-Phosphoethanolamine; PC(11M5/11M5); PE(11M5/11M5); PS(11M5/11M5); Pyrophosphate

Description:
Phosphatidylethanolamines (PE) are a class of phospholipids that incorporate a phosphoric acid headgroup into a diacylglycerol backbone. They are the second most abundant phospholipid in eukaryotic cell membranes, and contrary to phosphatidylcholine, it is concentrated with phosphatidylserine in the cell membrane's inner leaflet. In Homo sapiens, there exist two phosphatidylethanolamine biosynthesis pathways. In the visualization, all enzymes that are dark green in colour are membrane-localized. The first pathway synthesizes phosphatidylethanolamine from ethanolamine via the Kennedy pathway. First, the cytosol-localized enzyme choline/ethanolamine kinase catalyzes the conversion of choline into phosphocholine. Second, choline-phosphate cytidylyltransferase, localized to the endoplasmic reticulum membrane, catalyzes the conversion of phosphocholine to CDP-choline. Last, choline/ethanolaminephosphotransferase catalyzes phosphatidylcholine biosynthesis from CDP-choline. It requires either magnesium or manganese ions as cofactors. Phosphatidylethanolamine is also synthesized from phosphatidylserine at the mitochondrial inner membrane by phosphatidylserine decarboxylase. Phosphatidylserine, itself, is synthesized using a base-exchange reaction with phosphatidylcholine. This reaction is catalyzed by phosphatidylserine synthase which is located in the endoplasmic reticulum membrane.

References:
PMID 22791820, PMID 10893425, PMID 19915674, PMID 1618328, PMID 16554811, PMID 15489334, PMID 9083101, PMID 14702039

Pathway: Phosphatidylethanolamine Biosynthesis PE(11M5/11M5) (SMP0030382, PW031264)